Text mining of the figure suggests these Homo sapiens genes: TLR1, TLR6, TLR2, TLR4, TLR3, IKBKG, IKBKB, CHUK, TLR7, TLR9, NFKBIA, NFKB1, RELA, BRD4

Caption: The role BRD4 in regulating the NF-κB pathway in inflammation and immunity. BRD4 regulates the activation of the NF-κB pathway caused by TLR ligands through at least four pathways: (1) BRD4 directly acetylates RELA through its atypical histone acetyltransferase activity; (2) BRD4 directly promotes the phosphorylation of RELA; and (3–4) BRD4 promotes the phosphorylation of RELA through inhibiting the translation of NFKBIA and increasing the phosphorylation of NFKBIA and IKBKB. Abbreviations: CDK9, cyclin-dependent kinase 9; CHUK, component of inhibitor of nuclear factor kappa B kinase complex; CycT1, cyclin T1; IKBKB, inhibitor of nuclear factor kappa B kinase regulatory subunit beta; IKBKG, inhibitor of nuclear factor kappa B kinase regulatory subunit gamma; NFKBIA, NFKB inhibitor alpha; NFKB1, nuclear factor kappa B subunit 1; p-TEFb, positive transcription elongation factor b; RELA, RELA proto-oncogene; RNA pol II, RNA polymerase II; TLR, toll-like receptor (numbers 1–9)
Paper: The BET family in immunity and disease. Nian Wang, et al. Signal Transduct Target Ther. 2021;6:23. PMC7813845, F2
Pathway figure: Role BRD4 in regulating the NFKB pathway in inflammation and immunity
